# RIPK2
Organism: Homo sapiens
Modification: phosphorylation
Protein name: Receptor-interacting serine/threonine-protein kinase 2

Substrates and sites (the sources may list a subunit or partner of the modifying enzyme):
1. IRF5: Ser435 [SIGNOR; PMID 22412986]; Ser446 [SIGNOR; PMID 22412986]
2. RIPK2: Ser174 [PhosphoSite]; Ser176 [HPRD, KEA, PhosphoSite, RLIMS-P, SIGNOR, phosphoELM; PMID 18691976, 16824733, 26320862, 27830463]; Ser178 [PhosphoSite]; Ser180 [PhosphoSite]; Ser181 [PhosphoSite]; Tyr474 [HPRD, PhosphoSite, RLIMS-P; PMID 21123652, 24658576, 24958724]